Regulator: ROBO1 (roundabout guidance receptor 1)
Species: Homo sapiens
Database: CollecTRI2
Regulator class: other regulator or complex
Content: signed links from curated resources and from text mining of abstracts (ExTRI2); counts in brackets are statements of an increase or a decrease

Activated targets (5):
- HES1 (hes family bHLH transcription factor 1): GOA
- SLIT3 (slit guidance ligand 3): GOA
- HEY1 (hes related family bHLH transcription factor with YRPW motif 1): GOA
- NOTCH1 (notch receptor 1): GOA
- HEYL (hes related family bHLH transcription factor with YRPW motif like): GOA

Repressed targets (1):
- ROBO2 (roundabout guidance receptor 2): GOA
